ascl1a (ZFIN:ZDB-GENE-980526-90)
GO-CAM causal activity model. Organism: Danio rerio.

Annotated activities:
- ascl1a acts causally upstream of or within positive regulation of DNA-templated transcription [direct assay: PMID 23000964]
- ascl1a acts causally upstream of or within axon regeneration [mutant phenotype: PMID 25751153]
- ascl1a acts causally upstream of or within adenohypophysis development [mutant phenotype: PMID 16481349]
- ascl1a acts causally upstream of or within sympathetic ganglion development [mutant phenotype: PMID 23754957]
- ascl1a acts causally upstream of or within cell dedifferentiation [genetic interaction: PMID 23000964]
- ascl1a acts causally upstream of or within nervous system development [mutant phenotype: PMID 12702659]
- ascl1a acts causally upstream of or within intestinal epithelial cell differentiation [mutant phenotype: PMID 23353550]
- ascl1a acts causally upstream of or within taste bud formation [mutant phenotype: PMID 21791527]
- ascl1a acts causally upstream of or within regeneration [mutant phenotype: PMID 20935637]
- ascl1a acts causally upstream of or within embryonic digestive tract development [mutant phenotype: PMID 23352790]
- ascl1a acts causally upstream of or within sensory epithelium regeneration [expression pattern: PMID 21911394]
- ascl1a acts causally upstream of or within negative regulation of gene expression [mutant phenotype: PMID 21911394]
- ascl1a acts causally upstream of or within epithelial cell maturation [mutant phenotype: PMID 16481349]
- ascl1a has sequence-specific DNA binding; input insm1a [physical interaction: PMID 23000964]
Other statements:
- ascl1a (located in nucleus) [curator inference: PMID 12702659]